Organism: Mus musculus

Receptors in cell-cell communication lists:
- Adra1a (Alpha-1A adrenergic receptor): listed by MEBOCOST; metabolite receptor
- Adra1b (Alpha-1B adrenergic receptor): listed by MEBOCOST; metabolite receptor
- Adra1d (Alpha-1D adrenergic receptor): listed by MEBOCOST; metabolite receptor
- Adra2a (Alpha-2A adrenergic receptor): listed by MEBOCOST; metabolite receptor
- Adra2b (Alpha-2B adrenergic receptor): listed by MEBOCOST; metabolite receptor
- Adra2c (Alpha-2C adrenergic receptor): listed by MEBOCOST; metabolite receptor
- Adrb1 (Beta-1 adrenergic receptor): listed by MEBOCOST; metabolite receptor
- Adrb2 (Beta-2 adrenergic receptor): listed by MEBOCOST; metabolite receptor
- Adrb3 (Beta-3 adrenergic receptor): listed by MEBOCOST; metabolite receptor

Ligand: Epinephrine